Amino sugar and nucleotide sugar metabolism /// Fructose and mannose metabolism in an organism that the file does not name
Subsystem of OptFlux repository model iCM925, a genome-scale metabolic model of an organism that the file does not name. It holds 3 reactions and 5 genes.

- man6p <-> f6p in the cytoplasm. Mannose-6-phosphate isomerase (EC 5.3.1.8), encoded by Cbei_0996.
- man6p <-> man1p in the cytoplasm. Phosphomannomutase (EC 5.4.2.8), encoded by Cbei_0550 or Cbei_0228 or Cbei_0983.
- gdp + h + man1p -> gdpmann + pi in the cytoplasm. Mannose-1-phosphate guanylyltransferase (GDP) (EC 2.7.7.22), encoded by Cbei_0318.

Genes: Cbei_0318, Cbei_0996, Cbei_0550, Cbei_0228, Cbei_0983